Heme O biosynthesis in Coxiella burnetii (strain RSA 331 / Henzerling II)

Class: Porphyrin-containing compound metabolism

Sub-pathway: heme O from protoheme
Step 1 of 1: Protoheme IX farnesyltransferase, gene cyoE (COXBURSA331_A0943), UniProt A9NCT0, EC 2.5.1.141
  heme b + (2E,6E)-farnesyl diphosphate + H2O = Fe(II)-heme o + diphosphate [RHEA:28070]
  Location: Cell inner membrane; Multi-pass membrane protein
  Function: Converts heme B (protoheme IX) to heme O by substitution of the vinyl group on carbon 2 of heme B porphyrin ring with a hydroxyethyl farnesyl side group.
  Evidence for the pathway: by sequence model
